Atp5f1c (MGI:MGI:1261437)
Organism: Mus musculus
Type: Gene Ontology causal activity model

Other statements:
- Atp5f1c (located in mitochondrial inner membrane) [high throughput direct assay: PMID 12865426]
- Atp5f1c (located in mitochondrion (part of brain)) [high throughput direct assay: PMID 14651853]
- Atp5f1c (located in mitochondrion (part of liver)) [high throughput direct assay: PMID 14651853]
- Atp5f1c (located in mitochondrion (part of metanephros)) [high throughput direct assay: PMID 14651853]
- Atp5f1c (located in mitochondrion) [high throughput direct assay: PMID 18614015]